Pathway figure: Known Inputs into the Fog Signaling Pathway
Paper: The Fog signaling pathway: Insights into signaling in morphogenesis. Alyssa J. Manning, et al. Dev Biol. 2014 Oct 1;394(1):6-14. PMC4182926, Fig. 3

Caption: Known Inputs into the Fog Signaling Pathway. The core Fog signaling pathway components are shown in the central gray oval. Transcription factors are in red ovals. Accessory proteins are in aqua circles. Yellow bars denote physical changes. Physical forces act on Twist, myosin, and actin to change their abundance and localization, though the mechanisms of these functions and whether they are direct are not entirely clear. Dorsal–ventral patterning sets up Twist and Snail expression. Twist induces transcription of fog and T48 in VF cells. Similarly, Snail is necessary for mist transcription in the VF. Apical–basal patterning organizes Fog and Mist subcellular organization. T48, a single pass transmembrane protein, helps to localize RhoGEF2 apically in the VF. Gβ13f, Gγ1, and Ric8 are all required for Cta protein stability and function. Abl helps organize actin apically in contracting cells. All of these inputs, and likely more, help organize and activate Fog signaling in developmental time and space.
